Organism: Homo sapiens
Source: CORUM
Cell line: HEK-293 cell
Purification: coimmunoprecipitation
Reference: PMID 19176810

Subunits (3):
- CASP8 (caspase 8): Caspase-8
- FADD (Fas associated via death domain): FAS-associated death domain protein
- LRRK2 (leucine rich repeat kinase 2): Leucine-rich repeat serine/threonine-protein kinase 2

Complex: LRRK2-FADD-CASP8 complex
Functions: apoptotic process
